PTPLA (Very-long-chain (3R)-3-hydroxyacyl-CoA dehydratase 1, B0YJ81), Homo sapiens

Lipid metabolism enzyme curated in SwissLipids (SLP:000000435). Curated reactions: 6.

1. (3R)-hydroxyhexadecanoyl-CoA => (2E)-hexadecenoyl-CoA + H2O (RHEA:39160)
2. (3R)-hydroxyoctadecanoyl-CoA => H2O + (2E)-octadecenoyl-CoA (RHEA:39156)
3. (3R)-hydroxyeicosanoyl-CoA => (2E)-eicosenoyl-CoA + H2O (RHEA:39176)
4. (3R)-hydroxydocosanoyl-CoA => H2O + (2E)-docosenoyl-CoA (RHEA:39188)
5. (3R)-hydroxytetracosanoyl-CoA => H2O + (2E)-tetracosenoyl-CoA (RHEA:39200)
6. (3R)-hydroxyhexacosanoyl-CoA => H2O + (2E)-hexacosenoyl-CoA (RHEA:39212)